# Aldehyde dehydrogenase (NAD+) (Aldehyde dehydrogenase, aldh3a2, UniProt Q6GR28)

Organism: not recorded

## Reactions catalysed
Imidazole-4-acetaldehyde + NAD + Water => Imidazoleacetic acid + NADH + Hydrogen Ion